Curated chemical-gene interactions, Comparative Toxicogenomics Database
Organism: Ovis aries

Interactions in context:
- ENPEP protein results in increased metabolism of the compound analog (PMID 11732752)
- LNPEP protein results in increased metabolism of the compound analog (PMID 11732752)
- RNPEP protein results in increased metabolism of the compound analog (PMID 11732752)

Compound: 2-Naphthylamine (MeSH D015081)
